Phospholipid metabolism in Bacillus licheniformis (strain ATCC 14580 / DSM 13 / JCM 2505 / CCUG 7422 / NBRC 12200 / NCIMB 9375 / NCTC 10341 / NRRL NRS-1264 / Gibson 46)

Class: Lipid metabolism

Member: Phosphate acyltransferase, gene plsX (BLi01810), UniProt Q65JQ9, EC 2.3.1.274
  a fatty acyl-[ACP] + phosphate = an acyl phosphate + holo-[ACP] [RHEA:42292]
  Location: Cytoplasm
  Evidence for the pathway: by sequence model
Member: Glycerol-3-phosphate acyltransferase, gene plsY (BLi02057), UniProt Q65J17, EC 2.3.1.275
  an acyl phosphate + sn-glycerol 3-phosphate = a 1-acyl-sn-glycero-3-phosphate + phosphate [RHEA:34075]
  Location: Cell membrane; Multi-pass membrane protein
  Function: Catalyzes the transfer of an acyl group from acyl-phosphate (acyl-PO(4)) to glycerol-3-phosphate (G3P) to form lysophosphatidic acid (LPA). This enzyme utilizes acyl-phosphate as fatty acyl donor, but not acyl-CoA or acyl-ACP.
  Evidence for the pathway: by sequence model
